Pathway figure: M-COPA suppresses endolysosomal Kit-Akt oncogenic signalling through inhibiting the secretory pathway in neoplastic mast cells
Paper: M-COPA suppresses endolysosomal Kit-Akt oncogenic signalling through inhibiting the secretory pathway in neoplastic mast cells. Yasushi Hara, et al. PLoS One. 2017;12(4):e0175514. PMC5389679, F6

Caption: (A) In neoplastic mast cells, mutant Kit is trafficked to the PM along the secretory pathway and then moves to endolysosomes through endocytosis. Kit activates Akt only on endolysosomes as previously described (Obata et al., 2014). Note that M-COPA inhibits the activation of Akt through blocking ER export of Kit. STAT5 activation is enhanced by M-COPA because it is activated by ER-localized Kit. HM, high mannose; CG, complex glycosylation. (B) Tyr568/570, Tyr703, Tyr721, and Tyr936 in Kit are phosphorylated on the ER in neoplastic mast cells.
